A KEGG ortholog group

## Functional classification
- KEGG Orthology (KO) > Not Included in Pathway or Brite > Unclassified: genetic information processing > Viral proteins

Name of this ortholog: Varicellovirus deoxyribonuclease
KEGG ortholog K27482
